Text mining of the figure suggests these Homo sapiens genes: PTPN2, GSDMD, MUC5AC, EOS, CXCL1

Caption: Biochemical flowsheet of the unified signaling pathway of inflammation
Paper: Evaluating antioxidant treatment approaches for eosinophilic chronic sinusitis. Takeshi Kusunoki, et al. Front Immunol. 2026 Jun 18;17(NA). PMC13322820, F4
Pathway figure: Evaluating antioxidant treatment approaches for eosinophilic chronic sinusitis
